# Khdc3 (KH domain containing 3, subcortical maternal complex member)

Organism: Mus musculus
Source: PhosphoSitePlus regulatory sites

Modified sites with a known effect (1):
- S349 phosphorylation: REAATQLsPVEATDT | function: intracellular localization | process: DNA repair, induced | note: required for KHD3CL function in DNA repair and nuclear localization | PMID 25936915

Protein type: Cell cycle regulation
UniProt: Q9CWU5
